Curated chemical-gene interactions, Comparative Toxicogenomics Database
Organism: Rattus norvegicus

The compound results in increased expression of mRNA:
- Pparg (PMID 15876570)

The compound results in increased expression of protein:
- Ptgs2 (PMID 12428691)

The compound results in decreased secretion of protein:
- Vegfa (PMID 35588954)

Interactions in context:
- the compound inhibits the reaction [Carbon Tetrachloride results in increased activity of MMP2 protein] (PMID 15876570)
- 15-deoxyprostaglandin J2 promotes the reaction [the compound binds to and results in increased activity of PPARG protein] (PMID 15876570)
- the compound binds to and results in increased activity of PPARG protein (PMID 15876570)
- the compound inhibits the reaction [Carbon Tetrachloride results in decreased expression of PPARG mRNA] (PMID 15876570)
- the compound promotes the reaction [15-deoxyprostaglandin J2 binds to and results in increased activity of PPARG protein] (PMID 15876570)
- the compound inhibits the reaction [Doxorubicin results in increased activity of PTGS2 protein] (PMID 11518732)
- the compound inhibits the reaction [Misoprostol results in increased expression of PTGS2 protein] (PMID 12428691)
- the compound inhibits the reaction [Doxorubicin results in increased activity of TNNI3 protein] (PMID 11518732)
- the compound inhibits the reaction [Dronabinol results in increased secretion of VEGFA protein] (PMID 35588954)

Effects on cell and tissue processes:
- the compound inhibits the reaction [[Dronabinol affects prostanoid metabolic process] which results in increased secretion of Dinoprostone], in Granulosa Cells, Cells, Cultured (PMID 35588954)

Compound: 4-(5-(4-chlorophenyl)-3-(trifluoromethyl)-1H-pyrazol-1-yl)benzenesulfonamide (MeSH C119130)
